Candidate Homo sapiens genes, from OCR of the figure and alias matching: BIN2, YWHAQ, IFITM5, BAK1

Caption: Changes in protein and ubiquitination levels of brassinosteroid (BR) signaling pathway components during rose petal senescence. TF, transcription factor; BL, brassinolide.
Paper: Proteome and Ubiquitome Changes during Rose Petal Senescence. Jingyun Lu, et al. Int J Mol Sci. 2019 Dec;20(24):6108. PMC6940906, F6
Pathway figure: Changes in protein and ubiquitination levels of brassinosteroid (BR) signaling pathway components during rose petal senescence
